Reaction: D-erythrose 4-phosphate:NAD+ oxidoreductase
KEGG reaction R01825

## Equation
D-Erythrose 4-phosphate + NAD+ + H2O <=> 4-Phospho-D-erythronate + NADH + H+

## Compounds
- H2O (C00001, H2O)
- NAD+ (C00003, C21H28N7O14P2)
- NADH (C00004, C21H29N7O14P2)
- H+ (C00080, H)
- D-Erythrose 4-phosphate (C00279, C4H9O7P)
- 4-Phospho-D-erythronate (C03393, C4H9O8P)

## Substrate-product pairs
- NAD+ / NADH (RC00001)
- D-Erythrose 4-phosphate / 4-Phospho-D-erythronate (RC00242)

## Pathways
- Vitamin B6 metabolism (map00750)
- Metabolic pathways (map01100)
- Biosynthesis of cofactors (map01240)

## Modules
- Pyridoxal phosphate biosynthesis, erythrose-4P => pyridoxal-P (M00124)

## Enzymes
- erythrose-4-phosphate dehydrogenase (EC 1.2.1.72)

## Orthologs
- D-erythrose 4-phosphate dehydrogenase (epd, K03472): E. coli epd

## Comment
- epd

## Cross-references
- RHEA: 12059
